# probable short-chain dehydrogenase (PA1649)

Organism: Pseudomonas aeruginosa PAO1
Location: Cytoplasmic
General function: metabolic process
Specific function: oxidoreductase activity